Candidate Homo sapiens genes, from OCR of the figure and alias matching: TLR4, JAK2, MYD88, NQO1, STAT3, MTOR, CDK1, BID, CDK2, BAX, MEI1, BAD

Caption: Anti-cancer effects and mechanism of atractylenolide I, II, and III. ATL I can produce anti-cancer effects through TLR4 / MYD88, Ras/ERK, JAK2 and Notch signaling pathways, ATL II can produce anti-cancer effects through JNK, Ras/ERK and JAK2 signaling pathways, ATL III can produce anti-cancer effects through JAK2 signaling pathway
Paper: Chemical Constitution, Pharmacological Effects and the Underlying Mechanism of Atractylenolides: A Review. Zhiyi Xie, et al. Molecules. 2023 May;28(10). PMC10224166, F4
Pathway figure: Anti-cancer effects and mechanism of atractylenolide I, II, and III
